Organism: Homo sapiens
EC: 1.21.1.1
Location: Cell membrane; Single-pass membrane protein
General function: Involved in oxidoreductase activity
Specific function: Catalyzes the oxidative NADPH-dependent deiodination of monoiodotyrosine (L-MIT) or diiodotyrosine (L-DIT). Acts during the hydrolysis of thyroglobulin to liberate iodide, which can then reenter the hormone-producing pathways. Acts more efficiently on monoiodotyrosine than on diiodotyrosine.
Domains: Nitroreductase (PF00881)

## Associated metabolites
Flavin mononucleotide; NADPH; Iodide; L-Tyrosine; NADP; I(-); 3,5-Diiodo-L-tyrosine

## Gene Ontology
Biological process: thyroid hormone generation; cellular nitrogen compound metabolic process
Cellular component: plasma membrane; integral to membrane
Function: oxidoreductase activity; catalytic activity
Molecular function: oxidoreductase activity

## References
PMID 14574404, PMID 14702039, PMID 15489334, PMID 15289438, PMID 18434651

Protein: Iodotyrosine dehalogenase 1 (gene IYD, UniProt Q6PHW0, HMDBP08295, locus 6q25.1); also called IYD-1